LINC00881 (Homo sapiens): relations recorded in Comparative Toxicogenomics Database

LINC00881 is affected by doxorubicin [PMID 29803840]; heptachlor [PMID 34516295]; triclosan [PMID 30510588].